Drug: Alacepril (JP18/INN)
KEGG drug D01900
Also called: Cetapril (TN)

## Properties
* Formula: C20H26N2O5S
* Exact mass: 406.1562
* Mol weight: 406.50

## Efficacy
* Antihypertensive, Angiotensin-converting enzyme inhibitor

## Targets
* ACE (CD143)

## Pathways of the targets
* Renin-angiotensin system (hsa04614)

## Interactions
* Drug interaction

## Class
* Cardiovascular agent
* DG01925  Renin-angiotensin system inhibitor
* DG01501  Angiotensin-converting enzyme inhibitor
* DG03231  Antihypertensive
* DG01501  Angiotensin-converting enzyme inhibitor

## Classification
* Therapeutic category of drugs in Japan > 2  Agents affecting individual organs > 21  Cardiovascular agents > 214  Antihypertensives > 2144  Angiotensin converting enzyme inhibitors
* Drug groups > Cardiovascular agent > DG01925  Renin-angiotensin system inhibitor > DG01501  Angiotensin-converting enzyme inhibitor
* Drug groups > Cardiovascular agent > DG03231  Antihypertensive > DG01501  Angiotensin-converting enzyme inhibitor
* Drug classes > Cardiovascular agent > DG01501  Angiotensin-converting enzyme inhibitor
* Drug classes > Cardiovascular agent > DG03231  Antihypertensive
* Target-based classification of drugs > Peptidases and inhibitors > Metallo peptidases > Family M2 > ACE (CD143)
* Drugs listed in the Japanese Pharmacopoeia > Chemicals
* Prodrugs [br08324.html]

## Comment
* Active form of prodrug: Deacetylalacepril, Captopril
* Therapeutic category: 2144
* Product: D01900<JP>

## Cross-references
* CAS: 74258-86-9
* PubChem: 7848962
* LigandBox: D01900
* NIKKAJI: J22.086H
